Caption: Proposed model of the role of S1P during lung infection with C. neoformans Δgcs1 and C. neoformans H99. (A) In C. neoformans Δgcs1 infection, TNF-α stimulates resident macrophages to produce S1P from sphingosine (SPH) by the action of SK1. S1P contributes to phagocytosis and extracellular killing of C. neoformans cells and stimulates the production of MCP-1. MCP-1 recruits activated macrophages and other phagocytes, leading to a strong immune response. (B) In C. neoformans H99 infection, TNF-α and S1P levels are significantly reduced, leading to a reduction in the level of MCP-1 generation. This in turn hampers immune cell recruitment, phagocytosis, and extracellular killing and allows the fungus to proliferate and disseminate throughout the body.
Paper: The Granuloma Response Controlling Cryptococcosis in Mice Depends on the Sphingosine Kinase 1–Sphingosine 1-Phosphate Pathway. Amir M. Farnoud, et al. Infect Immun. 2015 Jul;83(7):2705-2713. PMC4468535, F6
Pathway figure: Proposed model of the role of S1P during lung infection with C
